EC 6.2.1.68: L-glutamate---[L-glutamyl-carrier protein] ligase (BRENDA)
MetaCyc pathways: (2S,3E)-2-amino-4-methoxy-but-3-enoate biosynthesis

Protein:
- ambE (Q9I1H3); Pseudomonas aeruginosa, Pseudomonas aeruginosa 1C, Pseudomonas aeruginosa ATCC 15692, Pseudomonas aeruginosa CIP 104116, Pseudomonas aeruginosa DSM 22644, Pseudomonas aeruginosa JCM 14847, Pseudomonas aeruginosa LMG 12228, Pseudomonas aeruginosa PRS 101 [Murcia 2015]

Natural substrates and products:
- (L-glutamyl)adenylate + holo-[L-glutamyl-carrier protein] => AMP + L-glutamyl-[L-glutamyl-carrier protein]; Pseudomonas aeruginosa, Pseudomonas aeruginosa ATCC 15692, Pseudomonas aeruginosa 1C, Pseudomonas aeruginosa PRS 101, Pseudomonas aeruginosa DSM 22644, Pseudomonas aeruginosa CIP 104116, Pseudomonas aeruginosa LMG 12228, Pseudomonas aeruginosa JCM 14847 [Murcia 2015]
- ATP + L-glutamate + holo-[L-glutamyl-carrier protein] => AMP + diphosphate + L-glutamyl-[L-glutamyl-carrier protein]; Pseudomonas aeruginosa, Pseudomonas aeruginosa ATCC 15692, Pseudomonas aeruginosa 1C, Pseudomonas aeruginosa PRS 101, Pseudomonas aeruginosa DSM 22644, Pseudomonas aeruginosa CIP 104116, Pseudomonas aeruginosa LMG 12228, Pseudomonas aeruginosa JCM 14847 [Murcia 2015]
- ATP + L-glutamate => diphosphate + (L-glutamyl)adenylate; Pseudomonas aeruginosa, Pseudomonas aeruginosa ATCC 15692, Pseudomonas aeruginosa 1C, Pseudomonas aeruginosa PRS 101, Pseudomonas aeruginosa DSM 22644, Pseudomonas aeruginosa CIP 104116, Pseudomonas aeruginosa LMG 12228, Pseudomonas aeruginosa JCM 14847 [Murcia 2015]

Substrates and products:
- identification of L-Glu as the amino acid substrate activated by AmbE and loaded onto its T1 domain. The enzyme is also active with L-alanine instead of L-glutamate, but only in presence of the L-alanine-[L-alanyl-carrier protein] ligase AmbB (cf. EC 6.2.1.67), AmbB-dependent loading of L-Ala onto the T2 domain of AmbE, overview. Analysis of enzyme peptide fragment binding with substrate, peptide analysis by mass spectrometry, overview; Pseudomonas aeruginosa, Pseudomonas aeruginosa ATCC 15692, Pseudomonas aeruginosa 1C, Pseudomonas aeruginosa PRS 101, Pseudomonas aeruginosa DSM 22644, Pseudomonas aeruginosa CIP 104116, Pseudomonas aeruginosa LMG 12228, Pseudomonas aeruginosa JCM 14847 [Murcia 2015]

Cofactors:
- 4'-phosphopantetheine (phosphopantetheinylation of recombinant apoenzyme AmbE by a purified promiscuous phosphopantetheinyl transferase Sfp at pH 7.5, 28°C); Pseudomonas aeruginosa [Murcia 2015]
- ATP; Pseudomonas aeruginosa [Murcia 2015]

Metals and ions:
- Mg2+ (required); Pseudomonas aeruginosa [Murcia 2015]

Function:
- enzyme AmbE presents the typical modular structure of non-ribosomal peptide synthetases (NRPSs); Pseudomonas aeruginosa [Murcia 2015]
- metabolism (Pseudomonas aeruginosa toxin L-2-amino-4-methoxy-trans-3-butenoic acid (AMB)is a non-proteinogenic amino acid which is toxic for prokaryotes and eukaryotes. Production of AMB requires a five-gene cluster encoding a putative LysE-type transporter (AmbA), two non-ribosomal peptide synthetases (AmbB and AmbE, EC 6.2.1.67 and EC 6.2.1.68, respectively), and two iron(II)/alpha-ketoglutarate-dependent oxygenases (AmbC and AmbD). Bioinformatics analysis predicts one thiolation (T) domain for AmbB and two T domains (T1 and T2) for AmbE, suggesting that AMB is generated by a processing step from a precursor tripeptide assembled on a thiotemplate. The AmbB substrate is identified to be L-alanine (L-Ala), while the T1 and T2 domains of AmbE are loaded with L-glutamate (L-Glu) and L-Ala, respectively. Loading of L-Ala at T2 of AmbE occurs only in the presence of AmbB, indicative of a trans loading mechanism. In vitro assays performed with AmbB and AmbE result in the dipeptide L-Glu-L-Ala at T1 and the tripeptide L-Ala-L-Glu-L-Ala attached at T2. When AmbC and AmbD are included in the assay, these peptides are no longer detected. Instead, an L-Ala-AMB-L-Ala tripeptide is found at T2, importance of flanking L-Ala residues in the precursor tripeptide); Pseudomonas aeruginosa [Murcia 2015]
- physiological function (the enzyme is involved in biosynthesis of Pseudomonas aeruginosa toxin L-2-amino-4-methoxy-trans-3-butenoic acid (AMB), which proceeds via a precursor tripeptide. Identification of the building blocks of AMB biosynthesis and modelling, assembly of a tripeptide AmbB precursor on AmbE, overview); Pseudomonas aeruginosa [Murcia 2015]

Variants:
- D644A (site-directed mutagenesis, amino acid alterations in the A domain abolish loading of L-Glu entirely); Pseudomonas aeruginosa [Murcia 2015]
- D644A/K1230T/S1985A (site-directed mutagenesis, the mutations abolish loading of L-Glu completely); Pseudomonas aeruginosa [Murcia 2015]
- K1230T (site-directed mutagenesis, amino acid alterations in the A domain abolish loading of L-Glu entirely); Pseudomonas aeruginosa [Murcia 2015]
- S1286A (site-directed mutagenesis, the mutation abolishes loading of L-Glu almost completely); Pseudomonas aeruginosa [Murcia 2015]
- S1819A (site-directed mutagenesis, mutation of S1819 does not interfere with loading of L-Glu); Pseudomonas aeruginosa [Murcia 2015]
- S1958A (site-directed mutagenesis, mutation of the active site Ser (S1958) of the TE domain does not interfere with loading of L-Glu); Pseudomonas aeruginosa [Murcia 2015]

Subunits:
- modular structure of AmbE with domains for adenylation, thiolation, condensation, methylation, and thioester cleavage. AmbE may have an additional domain of unknown function at its N-terminus and the C domain is atypical, domain architecture, overview; Pseudomonas aeruginosa [Murcia 2015]

pH optimum:
- 7.5 (assay at); Pseudomonas aeruginosa [Murcia 2015]

Temperature optimum:
- 28 °C (assay at); Pseudomonas aeruginosa [Murcia 2015]

Cloning:
- gene ambE, encoded in the amb gene cluster, genetic organization, recombinant overexpression of His6-tagged wild-type and mutant enzymes in Escherichia coli strain BL21(DE3)/pLys; Pseudomonas aeruginosa [Murcia 2015]

Purification:
- recombinant His6-tagged wild-type and mutant enzymes from Escherichia coli strain BL21(DE3)/pLys by nickel affinity chromatography; Pseudomonas aeruginosa [Murcia 2015]

Names used:
- see also EC 6.2.1.67; Pseudomonas aeruginosa [Murcia 2015]
- ambE; Pseudomonas aeruginosa [Murcia 2015]
- non-ribosomal peptide synthetase; Pseudomonas aeruginosa [Murcia 2015]

References:
[Murcia 2015] Murcia, N.; Lee, X.; Waridel, P.; Maspoli, A.; Imker, H.; Chai, T.; Walsh, C.; Reimmann, C. The Pseudomonas aeruginosa antimetabolite L-2-amino-4-methoxy-trans-3-butenoic acid (AMB) is made from glutamate and two alanine residues via a thiotemplate-linked tripeptide precursor (2015), Front. Microbiol., 6, 170 .